One subsystem of Larocque2014 - Clostridium metabolic network reconstruction (BioModels MODEL1407050000), a genome-scale metabolic model of Clostridioides difficile 630: 6 reactions.

1. potassium:H+ antiporter
   H+ [cytosol] + K+ [extracellular] -> H+ [extracellular] + K+ [cytosol]

2. magnesium transporter
   Mg2+ [extracellular] -> Mg2+ [cytosol]

3. Formate transport
   formate [extracellular] <-> formate [cytosol]

4. nitrite transporter
   nitrite [extracellular] -> nitrite [cytosol]

5. potassium ion chanel
   K+ [extracellular] -> K+ [cytosol]

6. zinc transporter
   Zn2+ [extracellular] -> Zn2+ [cytosol]

Subsystem: Channel-type facilitator